Reaction: NADP(+) (MNXM5) + NH4(+) (MNXM729302) + Carboxylic acid (MNXM739620) = nitrogen molecular entity (MNXM64746) + O2 (MNXM735438) + NADPH (MNXM738702)
Not balanced or not checked.
Compounds:
- NADP(+) (MNXM5; chebi:58349), C21H25N7O17P3, charge -3, SMILES NC(=O)C1=CC=C[N+]([C@@H]2O[C@H](COP(=O)([O-])OP(=O)([O-])OC[C@H]3O[C@@H](N4C=NC5=C4N=CN=C5N)[C@H](OP(=O)([O-])[O-])[C@@H]3O)[C@@H](O)[C@H]2O)=C1
- NH4(+) (MNXM729302; chebi:28938), H4N, charge 1, SMILES [H][N+]([H])([H])[H]
- Carboxylic acid (MNXM739620; seedM:cpd00049), CHO2*, charge 0, SMILES [*]C(=O)O[H]
- nitrogen molecular entity (MNXM64746; chebi:51143)
- O2 (MNXM735438; chebi:15379), O2, charge 0, SMILES O=O
- NADPH (MNXM738702; chebi:57783), C21H26N7O17P3, charge -4, SMILES NC(=O)C1=CN([C@@H]2O[C@H](COP(=O)([O-])OP(=O)([O-])OC[C@H]3O[C@@H](N4C=NC5=C4N=CN=C5N)[C@H](OP(=O)([O-])[O-])[C@@H]3O)[C@@H](O)[C@H]2O)C=CC1

The same reaction in each source database:
- ModelSEED: NADPH + O2 + Nitrogenous compounds = NADP + NH3 + Carboxylic acid

Names: Nitrogenous compounds,NADPH:oxygen oxidoreductase (3-hydroxylating,; deaminating); anthranilate 3-monooxygenase (deaminating)
EC numbers: 1.14.13.35 (anthranilate 3-monooxygenase (deaminating))
Source identifiers: ModelSEED rxn00111
MetaNetX MNXR134202
